Reaction: H+ + NADPH + Acetoin <-> NADP+ + 2,3-Butanediol (SABIO-RK)
MetaNetX Reaction: MNXR133804

Canis familiaris: trans-1,2-dihydrobenzene-1,2-diol dehydrogenase (EC 1.3.1.20), DHDH (Q9TV68). Source: Purification and characterization of dimeric dihydrodiol dehydrogenase from dog liver (PMID 7852295).
  - Acetoin + H+ + NADPH => NADP+ + 2,3-Butanediol; tissue liver; rate law Michaelis-Menten; pH 7.5, 25 °C; Vmax/Km(Acetoin) 0.04167 l g^-1 s^-1, Vmax 2.8e-05 mol s^-1 g^-1, concentration(NADPH) 0.0001 M, Km(Acetoin) 0.00067 M
Cupriavidus necator: (R,R)-butanediol dehydrogenase (EC 1.1.1.4).
  - NADPH + H+ + Acetoin => 2,3-Butanediol + NADP+; rate law Michaelis-Menten; pH 5.8, 30 °C; Km(NADPH) 4.7e-05 M, concentration(unknown compound) 7e-05 to 0.0002 mg/ml
  - Acetoin + H+ + NADPH => 2,3-Butanediol + NADP+; rate law Michaelis-Menten; pH 5.8, 30 °C; concentration(unknown compound) 7e-05 to 0.0002 mg/ml, Km(Acetoin) 0.00142 M
Pyrococcus furiosus: alcohol dehydrogenase (EC 1.1.1.1), adhA (O73949). Source: Genetic and biochemical characterization of a short-chain alcohol dehydrogenase from the hyperthermophilic archaeon Pyrococcus furiosus (PMID 11358525).
  - Acetoin + H+ + NADPH => 2,3-Butanediol + NADP+
  - NADP+ + 2,3-Butanediol => H+ + NADPH + Acetoin
Rattus norvegicus: sepiapterin reductase (EC 1.1.1.153).
  - Acetoin + H+ + NADPH => NADP+ + 2,3-Butanediol; rate law Michaelis-Menten; pH 6.4, 25 °C; Km(Acetoin) 0.03 M, concentration(NADPH) 0.0001 M
Rattus norvegicus: sepiapterin reductase (EC 1.1.1.153), Spr (P18297). Source: Carbonyl reductase activity of sepiapterin reductase from rat erythrocytes (PMID 3904835).
  - Acetoin + NADPH + H+ => NADP+ + 2,3-Butanediol; tissue erythrocyte; rate law Michaelis-Menten; pH 6.4, 25 °C; Vmax/Km(Acetoin) 0.0005833 l g^-1 s^-1, Vmax 1.667e-05 ± 1.667e-06 mol s^-1 g^-1, Km(Acetoin) 0.029 ± 0.00447 M, concentration(NADPH) 0.0001 M
Trichoderma reesei: glycerol 2-dehydrogenase (NADP+) (EC 1.1.1.156), gld2 (Q0GYU4). Source: Enzymes for the NADPH-dependent reduction of dihydroxyacetone and D-glyceraldehyde and L-glyceraldehyde in the mould Hypocrea jecorina (PMID 16930134).
  - Acetoin + NADPH + H+ => NADP+ + 2,3-Butanediol; recombinant; pH 7, 30 °C; Vmax 0.00048 mol s^-1 g^-1, kcat 21 s^-1, concentration(NADPH) 0.0004 M, Km(Acetoin) 0.113 M, Vmax/Km(Acetoin) 1.85e+05 M^-1 s^-1
Trichoderma reesei: glycerol dehydrogenase (NADP+) (EC 1.1.1.72), gld1 (Q0GYU5). Source: Enzymes for the NADPH-dependent reduction of dihydroxyacetone and D-glyceraldehyde and L-glyceraldehyde in the mould Hypocrea jecorina (PMID 16930134).
  - NADPH + Acetoin + H+ => 2,3-Butanediol + NADP+; recombinant; pH 7, 30 °C; Km(Acetoin) 0.122 M, Vmax 0.0003 mol s^-1 g^-1, concentration(NADPH) 0.0004 M, kcat 11 s^-1, Vmax/Km(Acetoin) 9e+04 M^-1 s^-1